3-Amino-4,7-dihydroxy-8-methylcoumarin (cpd09211) in ModelSEED biochemistry

formula C10H8NO4, charge -1, mass 206.0; SMILES Cc1c([O-])ccc2c(=O)c(N)c(O)oc12; InChIKey FYXWVJGCOAXWLY-UHFFFAOYSA-M

KEGG C12466

Formed in:
- 2-Hydroxy-3-methyl-beta-keto-L-tyrosyl-[pcp] <=> 3-Amino-4,7-dihydroxy-8-methylcoumarin (rxn07159)
Consumed in:
- ATP + 3-Dimethylallyl-4-hydroxybenzoate + 3-Amino-4,7-dihydroxy-8-methylcoumarin <=> PPi + AMP + Novobiocic acid (rxn04585)
- ATP + 3-Amino-4,7-dihydroxy-8-methylcoumarin + 3-Methylpyrrole-2,4-dicarboxylic acid <=> PPi + AMP + Coumeroic acid (rxn04592)
- ATP + 3-Amino-4,7-dihydroxy-8-methylcoumarin + Coumeroic acid <=> PPi + AMP + Coumermic acid (rxn04593)